Curated chemical-gene interactions, Comparative Toxicogenomics Database
Organism: Homo sapiens

The compound metabolite results in increased expression of mRNA:
- ADAMTS4, ADAMTS5, CCL2, CXCL8, IL6, MMP13, MMP3, PTGS2 (PMID 32004530)

The compound metabolite results in increased expression of protein:
- ADAMTS4, ADAMTS5, CCL2, CXCL8, IL6, MMP13, MMP3, PTGS2 (PMID 32004530)

The compound metabolite results in increased degradation of protein:
- ACAN, COL2A1 (PMID 32004530)

The compound results in decreased expression of mRNA:
- CYBA (PMID 15085064)

The compound metabolite results in decreased expression of mRNA:
- GLP1R (PMID 32004530)

The compound metabolite results in decreased expression of protein:
- GLP1R (PMID 32004530)

The compound results in increased expression of protein:
- NFKBIA (PMID 22003094)

Interactions in context:
- dulaglutide inhibits the reaction [the compound metabolite results in increased degradation of ACAN protein] (PMID 32004530)
- dulaglutide inhibits the reaction [the compound metabolite results in increased expression of ADAMTS4 mRNA] (PMID 32004530)
- dulaglutide inhibits the reaction [the compound metabolite results in increased expression of ADAMTS4 protein] (PMID 32004530)
- dulaglutide inhibits the reaction [the compound metabolite results in increased expression of ADAMTS5 mRNA] (PMID 32004530)
- dulaglutide inhibits the reaction [the compound metabolite results in increased expression of ADAMTS5 protein] (PMID 32004530)
- the compound inhibits the reaction [Lipopolysaccharides results in increased phosphorylation of AKT1 protein] (PMID 22003094)
- dulaglutide inhibits the reaction [the compound metabolite results in increased expression of CCL2 mRNA] (PMID 32004530)
- dulaglutide inhibits the reaction [the compound metabolite results in increased expression of CCL2 protein] (PMID 32004530)
- dulaglutide inhibits the reaction [the compound metabolite results in increased degradation of COL2A1 protein] (PMID 32004530)
- the compound inhibits the reaction [Lipopolysaccharides promotes the reaction [RELA protein binds to CREBBP protein]] (PMID 22003094)
- the compound inhibits the reaction [Lipopolysaccharides results in increased expression of CXCL1 mRNA] (PMID 22003094)
- the compound inhibits the reaction [Lipopolysaccharides promotes the reaction [RELA protein binds to CXCL8 promoter]] (PMID 22003094)
- the compound inhibits the reaction [Lipopolysaccharides results in increased expression of and results in increased secretion of CXCL8 protein] (PMID 22003094)
- the compound inhibits the reaction [Lipopolysaccharides results in increased expression of CXCL8 mRNA] (PMID 22003094)
- dulaglutide inhibits the reaction [the compound metabolite results in increased expression of CXCL8 mRNA] (PMID 32004530)
- dulaglutide inhibits the reaction [the compound metabolite results in increased expression of CXCL8 protein] (PMID 32004530)
- the compound inhibits the reaction [Lipopolysaccharides results in increased phosphorylation of IKBKB protein] (PMID 22003094)
- the compound inhibits the reaction [Lipopolysaccharides results in increased expression of IL1B mRNA] (PMID 22003094)
- dulaglutide inhibits the reaction [the compound metabolite results in increased expression of IL6 mRNA] (PMID 32004530)
- dulaglutide inhibits the reaction [the compound metabolite results in increased expression of IL6 protein] (PMID 32004530)
- dulaglutide inhibits the reaction [the compound metabolite results in increased expression of MMP13 mRNA] (PMID 32004530)
- dulaglutide inhibits the reaction [the compound metabolite results in increased expression of MMP13 protein] (PMID 32004530)
- dulaglutide inhibits the reaction [the compound metabolite results in increased expression of MMP3 mRNA] (PMID 32004530)
- dulaglutide inhibits the reaction [the compound metabolite results in increased expression of MMP3 protein] (PMID 32004530)
- the compound inhibits the reaction [Lipopolysaccharides results in increased phosphorylation of MTOR protein] (PMID 22003094)
- the compound inhibits the reaction [Lipopolysaccharides results in increased phosphorylation of PDPK1 protein] (PMID 22003094)
- dulaglutide inhibits the reaction [the compound metabolite results in increased expression of PTGS2 mRNA] (PMID 32004530)
- dulaglutide inhibits the reaction [the compound metabolite results in increased expression of PTGS2 protein] (PMID 32004530)
- the compound inhibits the reaction [Lipopolysaccharides results in increased localization of RELA protein] (PMID 22003094)
- the compound inhibits the reaction [Lipopolysaccharides results in increased phosphorylation of RELA protein] (PMID 22003094)
- Mercaptoethanol promotes the reaction [Mercuric Chloride inhibits the reaction [SLC3A2 protein results in increased uptake of the compound]] (PMID 9761775)
- Mercuric Chloride inhibits the reaction [SLC3A2 protein results in increased uptake of the compound] (PMID 9761775)
- SLC3A2 protein results in increased uptake of the compound (PMID 9761775)
- the compound inhibits the reaction [Lipopolysaccharides results in increased expression of TNF mRNA] (PMID 22003094)
- the compound inhibits the reaction [cornin iridoid results in increased expression of VEGFA protein] (PMID 23702325)

Effects on cell and tissue processes:
- IL2 protein inhibits the reaction [Alprazolam inhibits the reaction [the compound results in increased cell population proliferation]], in Spleen, T-Lymphocytes, Cells, Cultured (PMID 1624223)
- Alprostadil inhibits the reaction [the compound results in increased histamine secretion mediated by immunoglobulin], in Adenoids, Mast Cells (PMID 2425570)
- the compound results in increased histamine secretion mediated by immunoglobulin, in Adenoids, Mast Cells (PMID 2425570)
- naxaprostene inhibits the reaction [the compound results in increased histamine secretion mediated by immunoglobulin], in Adenoids, Mast Cells (PMID 2425570)
- taprostene inhibits the reaction [the compound results in increased histamine secretion mediated by immunoglobulin], in Adenoids, Mast Cells (PMID 2425570)
- the compound results in increased lymphocyte activation, in Blood, Lymphocytes (PMID 7558147)
- Norepinephrine inhibits the reaction [the compound results in increased lymphocyte activation], in Blood, Lymphocytes (PMID 7558147)
- [the compound co-treated with Aspirin] results in decreased membrane lipid catabolic process, in Uterus (PMID 17654043)
- the compound metabolite results in increased positive regulation of extracellular matrix disassembly, in Chondrocytes, Cell Line, Tumor (PMID 32004530)
- dulaglutide inhibits the reaction [the compound metabolite results in increased positive regulation of extracellular matrix disassembly], in Chondrocytes, Cell Line, Tumor (PMID 32004530)
- the compound metabolite results in increased positive regulation of NF-kappaB transcription factor activity, in Chondrocytes, Cell Line, Tumor (PMID 32004530)
- dulaglutide inhibits the reaction [the compound metabolite results in increased positive regulation of NF-kappaB transcription factor activity], in Chondrocytes, Cell Line, Tumor (PMID 32004530)
- the compound metabolite results in increased positive regulation of prostaglandin biosynthetic process, in Chondrocytes, Cell Line, Tumor (PMID 32004530)
- [the compound metabolite results in increased positive regulation of prostaglandin biosynthetic process] which results in increased abundance of Dinoprostone, in Chondrocytes, Cell Line, Tumor (PMID 32004530)
- dulaglutide inhibits the reaction [the compound metabolite results in increased positive regulation of prostaglandin biosynthetic process], in Chondrocytes, Cell Line, Tumor (PMID 32004530)
- dulaglutide inhibits the reaction [[the compound metabolite results in increased positive regulation of prostaglandin biosynthetic process] which results in increased abundance of Dinoprostone], in Chondrocytes, Cell Line, Tumor (PMID 32004530)
- the compound metabolite results in increased positive regulation of protein localization to nucleus, in Chondrocytes, Cell Line, Tumor (PMID 32004530)
- [the compound metabolite results in increased positive regulation of protein localization to nucleus] which affects the localization of RELA protein, in Chondrocytes, Cell Line, Tumor (PMID 32004530)
- dulaglutide inhibits the reaction [the compound metabolite results in increased positive regulation of protein localization to nucleus], in Chondrocytes, Cell Line, Tumor (PMID 32004530)
- dulaglutide inhibits the reaction [[the compound metabolite results in increased positive regulation of protein localization to nucleus] which affects the localization of RELA protein], in Chondrocytes, Cell Line, Tumor (PMID 32004530)
- the compound metabolite results in increased positive regulation of reactive oxygen species biosynthetic process, in Chondrocytes, Cell Line, Tumor (PMID 32004530)
- dulaglutide inhibits the reaction [the compound metabolite results in increased positive regulation of reactive oxygen species biosynthetic process], in Chondrocytes, Cell Line, Tumor (PMID 32004530)
- [the compound co-treated with Aspirin] results in decreased response to oxidative stress, in Uterus (PMID 17654043)

Compound: Amino Acids, Peptides, and Proteins (MeSH D000602)
